# ATP:2-dehydro-3-deoxy-D-galactonate 6-phosphotransferase
KEGG reaction R03387

## Equation
ATP + 2-Dehydro-3-deoxy-D-galactonate <=> ADP + 2-Dehydro-3-deoxy-6-phospho-D-galactonate

## Compounds
  ATP (C00002, C10H16N5O13P3)
  ADP (C00008, C10H15N5O10P2)
  2-Dehydro-3-deoxy-D-galactonate (C01216, C6H10O6)
  2-Dehydro-3-deoxy-6-phospho-D-galactonate (C01286, C6H11O9P)

## Substrate-product pairs
  ATP / ADP (RC00002)
  2-Dehydro-3-deoxy-D-galactonate / 2-Dehydro-3-deoxy-6-phospho-D-galactonate (RC00017)

## Pathways
  Galactose metabolism (map00052)
  Metabolic pathways (map01100)

## Modules
  D-galactonate degradation, De Ley-Doudoroff pathway, D-galactonate => glycerate-3P (M00552)
  Semi-phosphorylative Entner-Doudoroff pathway, gluconate/galactonate => glycerate-3P (M00633)

## Enzymes
  2-dehydro-3-deoxyglucono/galactono-kinase (EC 2.7.1.178)
  2-dehydro-3-deoxygalactonokinase (EC 2.7.1.58)

## Orthologs
  2-dehydro-3-deoxygalactonokinase (dgoK, K00883): E. coli dgoK
  2-dehydro-3-deoxyglucono/galactono-kinase (sskdgK, K18126)

## Cross-references
  RHEA: 16528
